chlorophyll a biosynthesis II

Organism: Arabidopsis thaliana
Source: AraCyc 15.0

Reactions in order:
1. 3,8-divinyl chlorophyllide a + NADPH + H+ => chlorophyllide a + NADP+ (EC 1.3.1.75; RXN-5286)
   no enzyme is linked to this step in the database
2. H+ + chlorophyllide a + geranylgeranyl diphosphate => geranylgeranyl chlorophyll a + diphosphate (EC 2.5.1.62; RXN-7663)
   enzyme: chlorophyll synthetase, encoded by G4 (AT3G51820.1); evidence: experimental
3. geranylgeranyl chlorophyll a + NADPH + H+ => dihydrogeranylgeranyl chlorophyll a + NADP+ (EC 1.3.1; RXN-7664)
   enzyme: geranylgeranyl reductase, encoded by AT1G74470.1; evidence: experimental, PMID 9492312
4. dihydrogeranylgeranyl chlorophyll a + NADPH + H+ => tetrahydrogeranylgeranyl chlorophyll a + NADP+ (EC 1.3.1; RXN-7665)
   enzyme: geranylgeranyl reductase, encoded by AT1G74470.1; evidence: experimental, PMID 9492312
5. tetrahydrogeranylgeranyl chlorophyll a + NADPH + H+ => chlorophyll a + NADP+ (EC 1.3.1; RXN-7666)
   enzyme: geranylgeranyl reductase, encoded by AT1G74470.1; evidence: experimental, PMID 9492312

Genes (2): G4, AT1G74470

Identifier: PWY-5064
Pathway class: Chlorophyll a Biosynthesis
Linked pathways: chlorophyll a -> chlorophyll cycle; chlorophyllide a -> 3,8-divinyl-chlorophyllide a biosynthesis I (aerobic, light-dependent)
Evidence: experimental
References: PMID 9492312

Summary:
General Information: Chlorophyll a (Chla) and chlorophyll b (Chlb) are the light harvesting pigments that function to capture photons and transfer them to the reaction centers. Chla and Chlb share the same structure except for the side chain at C-7 which is a methyl group in Chla and a formyl group in Chlb. This pathway describes the biosynthesis of Chla biosynthesis via the esterification of chlorophyllide a with geranylgeranyl diphosphate diphosphate. This esterification step is followed by several steps of reduction leading to the formation of chlorophyll a [PMID 9492312].
